iCstrKCNa01FB23 (BioModels MODEL2304270005): Metabolic pathways (part 3 of 3)
Organism: Corynebacterium striatum
461 reactions and 356 genes.

300. 2 Methylprop 2 enoyl CoA  2 Methylbut 2 enoyl CoA, EC 4.2.1.17
   H2O + Trans-2-Methylbut-2-enoyl-CoA <=> (S)-3-Hydroxy-2-methylbutyryl-CoA  (cytosol)
   Genes: WP_049146700 or WP_049146705

301. 3 hydroxyacyl CoA dehydrogenase  2 Methylacetoacetyl CoA, EC 1.1.1.35
   NAD+ + (S)-3-Hydroxy-2-methylbutyryl-CoA <=> H+ + NADH + 2-Methyl-3-acetoacetyl-CoA  (cytosol)
   Genes: WP_086891915

302. 2-Methylacetyl-CoA thiolase, EC 2.3.1.9
   CoA + 2-Methyl-3-acetoacetyl-CoA => Acetyl-CoA + Propanoyl-CoA  (cytosol)
   Genes: WP_086891914

303. Methylmalonate-semialdehyde dehydrogenase (propanol), EC 1.2.1.87
   CoA + NAD+ + Propanal <=> H+ + NADH + Propanoyl-CoA  (cytosol)

304. Propionyl-CoA carboxylase, EC 6.4.1.3
   ATP + Bicarbonate + Propanoyl-CoA => ADP + H+ + (S)-Methylmalonyl-CoA + Phosphate  (cytosol)
   Genes: WP_086890604 or WP_086891952

305. Methylmalonyl-CoA decarboxylase, EC 4.1.1.9
   H+ + (S)-Methylmalonyl-CoA => CO2 + Propanoyl-CoA  (cytosol)

306. Phosphate acetyltransferase, EC 2.3.1.8
   Phosphate + Propanoyl-CoA => CoA + Propanoyl phosphate  (cytosol)

307. Propionate kinase, EC 2.7.2.15
   ADP + Propanoyl phosphate <=> ATP + Propionate (n-C3:0)  (cytosol)
   Genes: WP_086890663 or WP_086890727

308. Acetate-CoA ligase (ADP-forming), EC 6.2.1.13
   ATP + CoA + Propionate (n-C3:0) => ADP + Phosphate + Propanoyl-CoA  (cytosol)

309. Fatty-acyl-ACP hydrolase, EC 3.1.2.21
   Dodecanoyl-ACP (n-C12:0ACP) + H2O => Acyl carrier protein + Dodecanoate (n-C12:0) + H+  (cytosol)
   Genes: WP_086890757

310. Ferrochelatase, EC 4.99.1.1
   Fe2+ + Protoporphyrin => 2 H+ + Protoheme  (cytosol)
   Genes: WP_086891414

311. Formyl coa hydrolase, EC 3.1.2.10
   Formyl-CoA + H2O => CoA + Formate + H+  (cytosol)
   Genes: WP_086891279

312. Feruloyl coenzyme A synthetase  AMP forming, EC 6.2.1.34
   ATP + CoA + Ferulate => AMP + Diphosphate + Feruloyl-CoA  (cytosol)

313. Folate reductase, EC 1.5.1.3
   NADPH + Folate => 7,8-Dihydrofolate + NADP+  (cytosol)
   Genes: WP_086891775

314. 5 formethyltetrahydrofolate cyclo ligase, EC 6.3.3.2
   5-Formyltetrahydrofolate + ATP => ADP + 5,10-Methenyltetrahydrofolate + Phosphate  (cytosol)
   Genes: WP_086891748

315. Glycerol kinase, EC 2.7.1.30
   ATP + Glycerol => ADP + Glycerol 3-phosphate + H+  (cytosol)
   Genes: WP_086890591

316. Gluconokinase, EC 2.7.1.12
   ATP + D-Gluconate => 6-Phospho-D-gluconate + ADP + H+  (cytosol)
   Genes: WP_086892472

317. Phosphogluconate dehydrogenase, EC 1.1.1.44
   6-Phospho-D-gluconate + NADP+ => CO2 + NADPH + D-Ribulose 5-phosphate  (cytosol)
   Genes: WP_086891372

318. 3,4-Dihydroxy-2-butanone-4-phosphate synthase, EC 4.1.99.12
   D-Ribulose 5-phosphate => 3,4-dihydroxy-2-butanone 4-phosphate + Formate + H+  (cytosol)

319. Ribulose 5-phosphate 3-epimerase, EC 5.1.3.1
   D-Ribulose 5-phosphate <=> D-Xylulose 5-phosphate  (cytosol)
   Genes: WP_086891453

320. Guanosine kinase, EC 2.7.1.73
   ATP + Guanosine => ADP + GMP + H+  (cytosol)

321. Guanylate kinase (GMP:ATP), EC 2.7.4.8
   ATP + GMP <=> ADP + GDP  (cytosol)
   Genes: WP_086891460

322. GTP cyclohydrolase II (25drapp), EC 3.5.4.25
   GTP + 3 H2O => 2,5-Diamino-6-(ribosylamino)-4-(3H)-pyrimidinone 5'-phosphate + Formate + 2 H+ + Diphosphate  (cytosol)

323. GTP diphosphokinase, EC 2.7.6.5
   ATP + GTP => AMP + Guanosine 3'-diphosphate 5'-triphosphate  (cytosol)
   Genes: WP_086891287

324. Glucuronate isomerase (D-glucuronate), EC 5.3.1.12
   D-Glucuronate <=> D-Fructuronate  (cytosol)

325. Mannonate oxidoreductase, EC 1.1.1.57
   D-Mannonate + NAD+ <=> D-Fructuronate + H+ + NADH  (cytosol)
   Genes: WP_086891243

326. 3-hydroxyadipyl-CoA dehydrogenase (NAD+), EC 1.1.1.35
   (3S)-3-Hydroxyadipyl-CoA + NAD+ <=> H+ + NADH + 3-Oxoadipyl-CoA  (cytosol)

327. 3-oxoadipyl-CoA thiolase, EC 2.3.1.174
   CoA + 3-Oxoadipyl-CoA => Acetyl-CoA + Succinyl-CoA  (cytosol)
   Genes: WP_086890533 or WP_086891914

328. Hexokinase (D-mannose:ATP), EC 2.7.1.7
   ATP + D-Mannose => ADP + H+ + D-Mannose 6-phosphate  (cytosol)

329. Phosphomannomutase, EC 5.4.2.8
   D-Mannose 1-phosphate <=> D-Mannose 6-phosphate  (cytosol)
   Genes: WP_086891858 or WP_086892051

330. Hydroxymethylpyrimidine kinase (ATP), EC 2.7.1.49
   4-Amino-5-hydroxymethyl-2-methylpyrimidine + ATP => 4-Amino-2-methyl-5-phosphomethylpyrimidine + ADP + 2 H+  (cytosol)
   Genes: WP_086891376 or WP_086892367

331. Phosphomethylpyrimidine kinase, EC 2.7.4.7
   4-Amino-2-methyl-5-phosphomethylpyrimidine + ATP + H+ => 2-Methyl-4-amino-5-hydroxymethylpyrimidine diphosphate + ADP  (cytosol)
   Genes: WP_086891376

332. Thiamine-phosphate diphosphorylase, EC 2.5.1.3
   2-Methyl-4-amino-5-hydroxymethylpyrimidine diphosphate + 4-Methyl-5-(2-phosphoethyl)-thiazole => Diphosphate + Thiamin monophosphate  (cytosol)
   Genes: WP_082254282

333. Thiamine-phosphate kinase, EC 2.7.4.16
   ATP + Thiamin monophosphate => ADP + Thiamine diphosphate  (cytosol)
   Genes: WP_086891478

334. Thiamin pyrophosphatase, EC 3.6.1.15
   H2O + Thiamine diphosphate => H+ + Phosphate + Thiamin monophosphate  (cytosol)
   Genes: WP_086890479

335. 4 hydroxyphenylacetate 3 monooxygenase nadh, EC 1.14.14.9
   H+ + NADH + O2 + 4-Hydroxyphenylacetate => H2O + NAD+ + 3-4-Dihydroxyphenylacetate  (cytosol)
   Genes: WP_086891376

336. HSDx, EC 1.1.1.3
   L-Homoserine + NAD+ <=> L-Aspartate 4-semialdehyde + H+ + NADH  (cytosol)
   Genes: WP_086891583

337. Homoserine dehydrogenase (NADPH), EC 1.1.1.3
   L-Homoserine + NADP+ <=> L-Aspartate 4-semialdehyde + H+ + NADPH  (cytosol)
   Genes: WP_086891583

338. Homoserine kinase, EC 2.7.1.39
   ATP + L-Homoserine => ADP + H+ + O-Phospho-L-homoserine  (cytosol)
   Genes: WP_086891582

339. Threonine synthase, EC 4.2.3.1
   H2O + O-Phospho-L-homoserine => Phosphate + L-Threonine  (cytosol)
   Genes: WP_086891010

340. Inosine hydrolase, EC 3.2.2.8
   H2O + Inosine => Hypoxanthine + D-Ribose  (cytosol)
   Genes: WP_086891423

341. Hypoxanthine phosphoribosyltransferase (Hypoxanthine), EC 2.4.2.8
   Hypoxanthine + 5-Phospho-alpha-D-ribose 1-diphosphate => IMP + Diphosphate  (cytosol)
   Genes: WP_086890390 or WP_086890697

342. Adenylosuccinate synthase, EC 6.3.4.4
   L-Aspartate + GTP + IMP => N6-(1,2-Dicarboxyethyl)-AMP + GDP + 2 H+ + Phosphate  (cytosol)
   Genes: WP_086890657

343. IMP dehydrogenase, EC 1.1.1.205
   H2O + IMP + NAD+ => H+ + NADH + Xanthosine 5'-phosphate  (cytosol)
   Genes: WP_086891501 or (WP_086892032 and WP_086892033)

344. GMP synthase, EC 6.3.5.2
   ATP + L-Glutamine + H2O + Xanthosine 5'-phosphate => AMP + L-Glutamate + GMP + 2 H+ + Diphosphate  (cytosol)
   Genes: WP_086892484

345. Isopentenyl-diphosphate D-isomerase, EC 5.3.3.2
   Isopentenyl diphosphate <=> Dimethylallyl diphosphate  (cytosol)
   Genes: WP_086890923

346. Dimethylallyltranstransferase, EC 2.5.1.1
   Dimethylallyl diphosphate + Isopentenyl diphosphate => Geranyl diphosphate + Diphosphate  (cytosol)
   Genes: WP_086891050 or WP_086892103

347. Geranyltranstransferase, EC 2.5.1.10
   Geranyl diphosphate + Isopentenyl diphosphate => Farnesyl diphosphate + Diphosphate  (cytosol)
   Genes: WP_086891050 or WP_086891691 or WP_086892103

348. 3-isopropylmalate dehydrogenase, EC 1.1.1.85
   3-Carboxy-2-hydroxy-4-methylpentanoate + NAD+ => 3-Carboxy-4-methyl-2-oxopentanoate + H+ + NADH  (cytosol)
   Genes: WP_086891502

349. 2-Oxo-4-methyl-3-carboxypentanoate decarboxylation, EC 1.1.1.85
   3-Carboxy-4-methyl-2-oxopentanoate + H+ => 4-Methyl-2-oxopentanoate + CO2  (cytosol)
   Genes: none (spontaneous)

350. 3-isopropylmalate dehydratase, EC 4.2.1.33
   3-Carboxy-2-hydroxy-4-methylpentanoate <=> 2-Isopropylmaleate + H2O  (cytosol)
   Genes: WP_086891484 and WP_086891485

351. Lactaldehyde dehydrogenase, EC 1.2.1.22
   H2O + L-Lactaldehyde + NAD+ => 2 H+ + L-Lactate + NADH  (cytosol)
   Genes: WP_005529733

352. Mannose 1 phosphate guanylyltransferase, EC 2.7.7.13
   GTP + H+ + D-Mannose 1-phosphate => GDP-D-mannose + Diphosphate  (cytosol)
   Genes: WP_086891861

353. Mannose-1-phosphate guanylyltransferase (GDP), EC 2.7.7.22
   GDP + H+ + D-Mannose 1-phosphate => GDP-D-mannose + Phosphate  (cytosol)
   Genes: WP_086891861

354. L-methionine-S-oxide reductase, EC 1.8.4.14
   L-Methionine Sulfoxide + Reduced thioredoxin => H2O + L-Methionine + Oxidized thioredoxin  (cytosol)
   Genes: WP_086890578 or (WP_086890559 and WP_086890578)

355. Myo-inositol 1-phosphatase, EC 3.1.3.25
   H2O + 1D-myo-Inositol 1-phosphate => Myo-Inositol + Phosphate  (cytosol)
   Genes: WP_086891104 or WP_086891261

356. D-mannonate hydrolyase, EC 4.2.1.8
   D-Mannonate => 2-Dehydro-3-deoxy-D-gluconate + H2O  (cytosol)

357. NAD diphosphatase, EC 3.6.1.9
   H2O + NAD+ => AMP + 2 H+ + NMN  (cytosol)
   Genes: WP_086891529 or WP_086891828

358. Nicotinamide-nucleotide adenylyltransferase, EC 2.7.7.18
   ATP + H+ + NMN => NAD+ + Diphosphate  (cytosol)

359. NAD kinase, EC 2.7.1.23
   ATP + NAD+ => ADP + H+ + NADP+  (cytosol)
   Genes: WP_086891347

360. Nucleoside-diphosphate kinase (ATP:GDP), EC 2.7.4.6
   ATP + GDP <=> ADP + GTP  (cytosol)
   Genes: WP_034657564

361. Nucleoside-diphosphate kinase (ATP:UDP), EC 2.7.4.6
   ATP + UDP <=> ADP + UTP  (cytosol)
   Genes: WP_034657564

362. Galactose 1 phosphate uridylyltransferase, EC 2.7.7.64
   Alpha-D-Galactose 1-phosphate + H+ + UTP <=> Diphosphate + UDPgalactose  (cytosol)
   Genes: WP_086891924 or WP_086892384

363. UDPglucose 4-epimerase, EC 5.1.3.2
   UDPglucose <=> UDPgalactose  (cytosol)
   Genes: WP_086891230

364. UDPglucose--hexose-1-phosphate uridylyltransferase, EC 2.7.7.12
   Alpha-D-Galactose 1-phosphate + UDPglucose <=> D-Glucose 1-phosphate + UDPgalactose  (cytosol)
   Genes: WP_086891924

365. UTP-glucose-1-phosphate uridylyltransferase (irreversible), EC 2.7.7.9
   D-Glucose 1-phosphate + H+ + UTP => Diphosphate + UDPglucose  (cytosol)
   Genes: WP_086891747

366. UDPglucose 6-dehydrogenase, EC 1.1.1.22
   H2O + 2 NAD+ + UDPglucose => 3 H+ + 2 NADH + UDP-D-glucuronate  (cytosol)
   Genes: WP_086890620

367. Glucose-1-phosphate adenylyltransferase, EC 2.7.7.27
   ATP + D-Glucose 1-phosphate + H+ => ADPglucose + Diphosphate  (cytosol)
   Genes: WP_086891628

368. Phosphoglucomutase, EC 5.4.2.5
   D-Glucose 1-phosphate <=> D-Glucose 6-phosphate  (cytosol)
   Genes: WP_086890786 or WP_086891404

369. PPGKr, EC 3.1.3.9
   D-Glucose 6-phosphate + H2O => D-Glucose + Phosphate  (cytosol)
   Genes: WP_086891260

370. Hexokinase (D-glucose:ATP), EC 2.7.1.2
   ATP + D-Glucose => ADP + D-Glucose 6-phosphate + H+  (cytosol)
   Genes: WP_086891043

371. Nucleoside triphosphate pyrophosphorylase (utp), EC 3.6.1.8
   H2O + UTP => H+ + Diphosphate + UMP  (cytosol)
   Genes: WP_086891703

372. 5'-nucleotidase (UMP), EC 3.1.3.5
   H2O + UMP => Phosphate + Uridine  (cytosol)
   Genes: WP_086890447

373. Uridine hydrolase, EC 3.2.2.3
   H2O + Uridine => D-Ribose + Uracil  (cytosol)
   Genes: WP_086891185

374. Uracil phosphoribosyltransferase, EC 2.4.2.9
   5-Phospho-alpha-D-ribose 1-diphosphate + Uracil => Diphosphate + UMP  (cytosol)
   Genes: WP_086891466 or WP_086891967 or WP_086892518

375. UMP kinase, EC 2.7.4.4
   ATP + UMP <=> ADP + UDP  (cytosol)
   Genes: WP_049063482 or WP_086892415

376. Uridine kinase  ATPUridine, EC 2.7.1.48
   ATP + Uridine => ADP + H+ + UMP  (cytosol)
   Genes: WP_086892518

377. Uridine kinase (GTP:Uridine), EC 2.7.1.48
   GTP + Uridine => GDP + H+ + UMP  (cytosol)
   Genes: WP_086892518

378. Uridine kinase (ITP:Uridine), EC 2.7.1.48
   ITP + Uridine => H+ + IDP + UMP  (cytosol)
   Genes: WP_086892518

379. Nucleoside diphosphate kinase  ATPIDP, EC 2.7.4.6
   ATP + IDP => ADP + ITP  (cytosol)
   Genes: WP_034657564

380. ITP:cytidine 5'-phosphotransferase, EC 2.7.1.48
   Cytidine + ITP => CMP + H+ + IDP  (cytosol)
   Genes: WP_086892518

381. Nucleoside-triphosphatase (ITP), EC 3.6.1.5
   H2O + ITP => H+ + IDP + Phosphate  (cytosol)
   Genes: WP_086891842

382. Nucleoside triphosphate pyrophosphorylase (itp), EC 3.6.1.8
   H2O + ITP => H+ + IMP + Diphosphate  (cytosol)
   Genes: WP_086890803

383. Ribonucleoside triphosphate reductase  UTP, EC 1.17.4.2
   Reduced thioredoxin + UTP => DUTP + H2O + Oxidized thioredoxin  (cytosol)
   Genes: WP_086892090

384. DUTP diphosphatase, EC 3.6.1.23
   DUTP + H2O => DUMP + H+ + Diphosphate  (cytosol)
   Genes: WP_086891262 or WP_086891703

385. 5'-nucleotidase (dUMP), EC 3.1.3.89
   DUMP + H2O => Deoxyuridine + Phosphate  (cytosol)
   Genes: WP_086890447

386. Deoxyuridine kinase (ATP:Deoxyuridine), EC 2.7.1.21
   ATP + Deoxyuridine => ADP + DUMP + H+  (cytosol)

387. Nucleoside-diphosphate kinase (ATP:dUDP), EC 2.7.4.6
   ATP + DUDP <=> ADP + DUTP  (cytosol)
   Genes: WP_034657564

388. 5'-nucleotidase (UMP), EC 3.1.3.5
   H2O + UMP => Phosphate + Uridine  (periplasm)
   Genes: WP_086891288

389. 5'-nucleotidase (CMP), EC 3.1.3.91
   CMP + H2O => Cytidine + Phosphate  (cytosol)

390. Cytidine hydrolase, EC 3.2.2.8
   Cytidine + H2O => Cytosine + D-Ribose  (cytosol)
   Genes: WP_086891185

391. ATP:cytidine 5'-phosphotransferase, EC 2.7.1.48
   ATP + Cytidine => ADP + CMP + H+  (cytosol)
   Genes: WP_086892518

392. Cytidine kinase (GTP), EC 2.7.1.48
   Cytidine + GTP => CMP + GDP + H+  (cytosol)
   Genes: WP_086892518

393. Nucleoside-triphosphatase (ATP), EC 3.6.4.9
   ATP + H2O => ADP + H+ + Phosphate  (cytosol)
   Genes: WP_086890636 or WP_086891395 or WP_086891842

394. Nucleoside-triphosphatase (GTP), EC 3.6.5.6
   GTP + H2O => GDP + H+ + Phosphate  (cytosol)
   Genes: WP_086891842

395. Nucleoside triphosphate pyrophosphorylase (xtp), EC 3.6.1.66
   H2O + XTP => H+ + Diphosphate + Xanthosine 5'-phosphate  (cytosol)
   Genes: WP_086890803

396. Nucleoside triphosphate pyrophosphorylase (gtp), EC 3.6.1.8
   GTP + H2O => GMP + H+ + Diphosphate  (cytosol)
   Genes: WP_086891703 or WP_086892305

397. Nucleoside triphosphate pyrophosphorylase (atp), EC 3.6.1.8
   ATP + H2O => AMP + H+ + Diphosphate  (cytosol)
   Genes: WP_086891703

398. 2-Oxobutanoate formate lyase, EC 2.3.1.54
   2-Oxobutanoate + CoA => Formate + Propanoyl-CoA  (cytosol)
   Genes: WP_086890807 or WP_086890809 or (WP_086890807 and WP_086890809)

399. Orotidine-5'-phosphate decarboxylase, EC 4.1.1.23
   H+ + Orotidine 5'-phosphate => CO2 + UMP  (cytosol)
   Genes: WP_086891461

400. Orotate phosphoribosyltransferase, EC 2.4.2.10
   Orotidine 5'-phosphate + Diphosphate <=> Orotate + 5-Phospho-alpha-D-ribose 1-diphosphate  (cytosol)
   Genes: WP_086890651

401. ATP phosphoribosyltransferase, EC 2.4.2.17
   ATP + 5-Phospho-alpha-D-ribose 1-diphosphate + 6 H+ => Diphosphate + 1-(5-Phosphoribosyl)-ATP  (cytosol)
   Genes: WP_086891402

402. Phosphoribosyl-ATP pyrophosphatase, EC 3.6.1.31
   H2O + 1-(5-Phosphoribosyl)-ATP => 7 H+ + Diphosphate + 1-(5-Phosphoribosyl)-AMP  (cytosol)
   Genes: WP_086891403

403. Phosphoribosyl-AMP cyclohydrolase, EC 3.5.4.19
   H2O + 1-(5-Phosphoribosyl)-AMP => 1-(5-Phosphoribosyl)-5-[(5-phosphoribosylamino)methylideneamino]imidazole-4-carboxamide  (cytosol)
   Genes: WP_086891106

404. 1-(5-phosphoribosyl)-5-[(5-phosphoribosylamino)methylideneamino)imidazole-4-carboxamide isomerase, EC 5.3.1.16
   1-(5-Phosphoribosyl)-5-[(5-phosphoribosylamino)methylideneamino]imidazole-4-carboxamide <=> 5-[(5-phospho-1-deoxyribulos-1-ylamino)methylideneamino]-1-(5-phosphoribosyl)imidazole-4-carboxamide  (cytosol)
   Genes: WP_086891103

405. Imidazole-glycerol-3-phosphate synthase, EC 4.1.3.-
   L-Glutamine + 5-[(5-phospho-1-deoxyribulos-1-ylamino)methylideneamino]-1-(5-phosphoribosyl)imidazole-4-carboxamide => 5-Amino-1-(5-Phospho-D-ribosyl)imidazole-4-carboxamide + D-erythro-1-(Imidazol-4-yl)glycerol 3-phosphate + L-Glutamate + H+  (cytosol)
   Genes: WP_086891105

406. Imidazoleglycerol-phosphate dehydratase, EC 4.2.1.19
   D-erythro-1-(Imidazol-4-yl)glycerol 3-phosphate => H2O + 3-(Imidazol-4-yl)-2-oxopropyl phosphate  (cytosol)
   Genes: WP_086891101

407. Glutamine phosphoribosyldiphosphate amidotransferase, EC 2.4.2.14
   L-Glutamine + H2O + 5-Phospho-alpha-D-ribose 1-diphosphate => L-Glutamate + Diphosphate + 5-Phospho-beta-D-ribosylamine  (cytosol)
   Genes: WP_086890759 or WP_086891102

408. Guanine phosphoribosyltransferase, EC 2.4.2.8
   Guanine + 5-Phospho-alpha-D-ribose 1-diphosphate => GMP + Diphosphate  (cytosol)
   Genes: WP_086890390

409. Nicotinic acid mononucleotide pyrophosphorylase, EC 6.3.4.21
   ATP + H2O + Nicotinate + 5-Phospho-alpha-D-ribose 1-diphosphate => ADP + Nicotinate D-ribonucleotide + Phosphate + Diphosphate  (cytosol)
   Genes: WP_086892351

410. Nicotinate-nucleotide adenylyltransferase, EC 2.7.7.18
   ATP + H+ + Nicotinate D-ribonucleotide <=> Deamino-NAD+ + Diphosphate  (cytosol)
   Genes: WP_086890894

411. Xanthine phosphoribosyltransferase, EC 2.4.2.8
   5-Phospho-alpha-D-ribose 1-diphosphate + Xanthine => Diphosphate + Xanthosine 5'-phosphate  (cytosol)
   Genes: WP_086890390

412. Oxalate decarboxylase, EC 4.1.1.2
   H+ + Oxalate => CO2 + Formate  (cytosol)

413. 6-phosphogluconolactonase, EC 3.1.1.31
   6-phospho-D-glucono-1,5-lactone + H2O => 6-Phospho-D-gluconate + H+  (cytosol)
   Genes: WP_086891442

414. Guanosine-3',5'-bis(diphosphate) 3'-diphosphatase, EC 3.1.7.2
   H2O + Guanosine 3',5'-bis(diphosphate) => GDP + Diphosphate + H+  (cytosol)
   Genes: WP_086891487

415. Pyridoxal 5-phosphate phosphatase, EC 3.1.3.74
   H2O + Pyridoxal 5'-phosphate => Phosphate + Pyridoxal  (cytosol)
   Genes: WP_086890592 or WP_086892367 or WP_086892370 or WP_086892444

416. Raffinose hydrolyzing enzyme, EC 3.2.1.26
   H2O + Raffinose => D-Fructose + Melibiose  (cytosol)
   Genes: WP_086892076

417. Hexokinase (D-fructose:ATP), EC 2.7.1.4
   ATP + D-Fructose => ADP + D-Fructose 6-phosphate + H+  (cytosol)
   Genes: WP_086892077

418. A-galactosidase (melibiose), EC 3.2.1.22
   H2O + Melibiose => D-Galactose + D-Glucose  (cytosol)
   Genes: WP_086891814

419. Ribonucleoside-diphosphate reductase (ADP), EC 1.17.4.1
   ADP + Reduced thioredoxin => DADP + H2O + Oxidized thioredoxin  (cytosol)
   Genes: WP_086890559 or WP_086890791 or WP_086890861

420. Ribonucleoside-diphosphate reductase (GDP), EC 1.17.4.1
   GDP + Reduced thioredoxin => DGDP + H2O + Oxidized thioredoxin  (cytosol)
   Genes: WP_086890559 or WP_086890791 or (WP_046645813 and WP_086890792)

421. Deoxyguanylate kinase (dGMP:ATP), EC 2.7.4.8
   ATP + DGMP <=> ADP + DGDP  (cytosol)
   Genes: WP_086891460

422. Nucleoside-diphosphate kinase (ATP:dGDP), EC 2.7.4.6
   ATP + DGDP <=> ADP + DGTP  (cytosol)
   Genes: WP_034657564

423. Nucleoside triphosphate pyrophosphorylase (dgtp), EC 3.6.1.19
   DGTP + H2O => DGMP + H+ + Diphosphate  (cytosol)
   Genes: WP_086891703 or WP_086892305

424. Nucleoside triphosphate tripolyhydrolase, EC 3.1.5.1
   DGTP + H2O => Deoxyguanosine + Inorganic triphosphate  (cytosol)
   Genes: WP_086890949

425. Ribonucleoside-diphosphate reductase (UDP), EC 1.17.4.1
   Reduced thioredoxin + UDP => DUDP + H2O + Oxidized thioredoxin  (cytosol)
   Genes: WP_086890559 or WP_086890791 or WP_086890861

426. Ribonucleoside triphosphate reductase  ATP, EC 1.17.4.2
   ATP + Reduced thioredoxin => DATP + H2O + Oxidized thioredoxin  (cytosol)
   Genes: WP_086892090

427. Ribonucleoside triphosphate reductase  GTP, EC 1.17.4.2
   GTP + Reduced thioredoxin => DGTP + H2O + Oxidized thioredoxin  (cytosol)
   Genes: WP_086892090

428. Sulfate adenylyltransferase, EC 2.7.7.4
   ATP + H+ + Sulfate => Adenosine 5'-phosphosulfate + Diphosphate  (cytosol)
   Genes: WP_086891720 or (WP_086890628 and WP_086890629)

429. Adenylyl-sulfate kinase, EC 2.7.1.25
   Adenosine 5'-phosphosulfate + ATP => ADP + H+ + 3'-Phosphoadenylyl sulfate  (cytosol)
   Genes: WP_086890628 and WP_086890629

430. Phosphoadenylyl-sulfate reductase (thioredoxin), EC 1.8.4.8
   3'-Phosphoadenylyl sulfate + Reduced thioredoxin => 2 H+ + Adenosine 3',5'-bisphosphate + Sulfite + Oxidized thioredoxin  (cytosol)
   Genes: WP_086890559 or WP_086890627

431. Sulfite reductase
   4 H+ + 3 NADH + Sulfite => 3 H2O + Hydrogen sulfide + 3 NAD+  (cytosol)

432. Succinyl-diaminopimelate desuccinylase, EC 3.5.1.18
   H2O + N-Succinyl-LL-2,6-diaminoheptanedioate => LL-2,6-Diaminoheptanedioate + Succinate  (cytosol)
   Genes: WP_086891635 or WP_086892304

433. Diaminopimelate epimerase, EC 5.1.1.7
   LL-2,6-Diaminoheptanedioate <=> Meso-2,6-Diaminoheptanedioate  (cytosol)
   Genes: WP_086891211

434. Diaminopimelate decarboxylase, EC 4.1.1.20
   Meso-2,6-Diaminoheptanedioate + H+ => CO2 + L-Lysine  (cytosol)
   Genes: WP_086891584

435. Lysine oxygenase, EC 1.13.12.2
   L-Lysine + O2 => CO2 + H2O + 5-Aminopentanamide  (cytosol)

436. APENTAMAH, EC 3.5.1.30
   H2O + 5-Aminopentanamide => 5-Aminopentanoate + Ammonia + H+  (cytosol)

437. O-succinylbenzoate-CoA synthase, EC 4.2.1.113
   2-Succinyl-6-hydroxy-2,4-cyclohexadiene-1-carboxylate => H2O + O-Succinylbenzoate  (cytosol)
   Genes: WP_086892492

438. O-succinylbenzoate-CoA ligase, EC 6.2.1.26
   ATP + CoA + O-Succinylbenzoate => AMP + Diphosphate + O-Succinylbenzoyl-CoA  (cytosol)
   Genes: WP_086892114

439. Sucrose hydrolyzing enzyme, EC 3.2.1.48
   H2O + Sucrose => D-Fructose + D-Glucose  (cytosol)
   Genes: WP_086892076

440. Trehalose-6-phosphate hydrolase, EC 3.2.1.93
   H2O + Alpha,alpha'-Trehalose 6-phosphate => D-Glucose 6-phosphate + D-Glucose  (cytosol)
   Genes: WP_086891547

441. Trehalose-phosphatase, EC 3.1.3.12
   H2O + Alpha,alpha'-Trehalose 6-phosphate => Phosphate + Trehalose  (cytosol)
   Genes: WP_086890727

442. Maltose trehalose isomerase, EC 5.4.99.16
   Trehalose <=> Maltose  (cytosol)
   Genes: WP_086891941

443. Uroporphyrinogen-III synthase, EC 4.2.1.75
   Hydroxymethylbilane => H2O + Uroporphyrinogen III  (cytosol)
   Genes: WP_086892137

444. Uroporphyrinogen decarboxylase (uroporphyrinogen III), EC 4.1.1.37
   4 H+ + Uroporphyrinogen III => 4 CO2 + Coproporphyrinogen III  (cytosol)
   Genes: WP_086892134

445. Coproporphyrinogen oxidase (O2 required), EC 1.3.3.3
   Coproporphyrinogen III + 2 H+ + O2 => 2 CO2 + 2 H2O + Protoporphyrinogen IX  (cytosol)
   Genes: WP_086890932

446. Urocanase, EC 4.2.1.49
   H2O + Urocanate => 4-Imidazolone-5-propanoate  (cytosol)
   Genes: WP_049151786

447. Imidazolonepropionase, EC 3.5.2.7
   H2O + 4-Imidazolone-5-propanoate => N-Formimidoyl-L-glutamate  (cytosol)
   Genes: WP_086891602

448. Formimidoylglutamase, EC 3.5.3.8
   H2O + N-Formimidoyl-L-glutamate => L-Glutamate + Formamide  (cytosol)
   Genes: WP_086891606

449. Xylose isomerase, EC 5.3.1.5
   D-Xylose <=> D-Xylulose  (cytosol)

450. Xylulokinase, EC 2.7.1.17
   ATP + D-Xylulose => ADP + H+ + D-Xylulose 5-phosphate  (cytosol)
   Genes: WP_086891245

451. ATP maintenance requirement, EC 3.6.4.9
   ATP + H2O => ADP + H+ + Phosphate  (cytosol)
   Genes: none (spontaneous)

452. Acetyl-CoA C-acyltransferase (decanoyl-CoA) (r), EC 2.3.1.9
   3-Oxododecanoyl-CoA + CoA => Acetyl-CoA + Decanoyl-CoA (n-C10:0CoA)  (cytosol)
   Genes: WP_086890755

453. Fatty-acid-CoA thioesterase (hexadecanoate), EC 3.1.2.22
   H2O + Palmitoyl-CoA (n-C16:0CoA) => CoA + H+ + Hexadecanoate (n-C16:0)  (cytosol)
   Genes: WP_086890758

454. Fatty acid  CoA ligase  hexadecanoate, EC 6.2.1.3
   ATP + CoA + Hexadecanoate (n-C16:0) => AMP + Palmitoyl-CoA (n-C16:0CoA) + Diphosphate  (cytosol)
   Genes: WP_086890927 or WP_086892149 or WP_086892198

455. 3-hydroxyacyl-CoA dehydrogenase (3-oxododecanoyl-CoA), EC 1.1.1.35
   3-Oxododecanoyl-CoA + H+ + NADH <=> (S)-3-Hydroxydodecanoyl-CoA + NAD+  (cytosol)
   Genes: WP_049146698 or WP_086891915

456. 3-hydroxyacyl-CoA dehydrogenase (3-oxododecanoyl-CoA), EC 1.1.1.35
   (S)-3-Hydroxydodecanoyl-CoA + NAD+ => 3-Oxododecanoyl-CoA + H+ + NADH  (cytosol)

457. 3-ketoacyl-CoA thiolase, EC 2.3.1.9
   3-Oxododecanoyl-CoA + CoA => Acetyl-CoA + Decanoyl-CoA (n-C10:0CoA)  (cytosol)
   Genes: WP_086890755

458. Hypothetical enyme, EC 3.1.3.74
   H2O + Pyridoxamine 5'-phosphate => Phosphate + Pyridoxamine  (cytosol)
   Genes: WP_086892370

459. Pyridoxamine kinase, EC 2.7.1.35
   ATP + Pyridoxamine => ADP + H+ + Pyridoxamine 5'-phosphate  (cytosol)
   Genes: WP_086892367

460. Pyridoxine 5-phosphate phosphatase, EC 3.1.3.74
   H2O + Pyridoxine 5'-phosphate => Phosphate + Pyridoxine  (cytosol)
   Genes: WP_086892367 or WP_086892370

461. Pyridoxine kinase, EC 2.7.1.35
   ATP + Pyridoxine => ADP + H+ + Pyridoxine 5'-phosphate  (cytosol)
   Genes: WP_086892367